Text mining of the figure suggests these Homo sapiens genes: SMAD7, SMAD2, SMAD3, SMAD4, CTNNB1, TLR4, FADD, LOX, AR, TCF4, RHOA

Caption: Hic-5 can affect multiple signaling pathways. Hic-5 promotes fibrosis by activating the TGF-β/Smad, while inhibiting Smad7. Hic-5 binds and interacts with Smad1 to inhibit apoptosis of prostate tumor cells. Hic-5 inhibits β-catenin upon interaction with Smad4, thereby promoting the proliferation of OS cells and inhibiting apoptosis. Hic-5 promotes inflammation via the NF-κB pathway and apoptosis via the TLR4/FADD pathway. Hic-5 promotes hepatocarcinogenesis via the ROS/JNK pathway. Hic-5 induces EMT by activating RhoA/ROCK I, thus promoting invasion and metastasis. Hic-5/ARA55 inhibits prostate cancer growth by suppressing the expression of c-myc. Hic-5, hydrogen peroxide-induced clone 5; OS, osteosarcoma; EMT, epithelial-mesenchymal transition; TLR4, Toll-like receptor 4; FADD, Fas-associated protein with death domain; ROS, reactive oxygen species.
Paper: Physiological and pathological roles of Hic-5 in several organs (Review). Shun Yao, et al. Int J Mol Med. 2022 Nov;50(5):138. PMC9558762, F3
Pathway figure: Physiological and pathological roles of Hic-5 in several organs (Review)
